MNXR187818: 2,3-diaminopropionate N-oxalyltransferase

Reaction: oxalyl-CoA (MNXM618) + (S)-2,3-diaminopropanoate (MNXM741396) = CoA (MNXM727276)
Not balanced or not checked.
Compounds:
- oxalyl-CoA (MNXM618; chebi:57388), C23H31N7O19P3S, charge -5, SMILES CC(C)(COP(=O)([O-])OP(=O)([O-])OC[C@H]1O[C@@H](N2C=NC3=C2N=CN=C3N)[C@H](O)[C@@H]1OP(=O)([O-])[O-])[C@@H](O)C(=O)NCCC(=O)NCCSC(=O)C(=O)[O-]
- (S)-2,3-diaminopropanoate (MNXM741396; chebi:57721), C3H8N2O2, charge 0, SMILES N[C@@H](C[NH3+])C(=O)[O-]
- CoA (MNXM727276; chebi:57287), C21H32N7O16P3S, charge -4, SMILES CC(C)(COP(=O)([O-])OP(=O)([O-])OC[C@H]1O[C@@H](N2C=NC3=C2N=CN=C3N)[C@H](O)[C@@H]1OP(=O)([O-])[O-])[C@@H](O)C(=O)NCCC(=O)NCCS
EC numbers: 2.3.1.58 (2,3-diaminopropionate N-oxalyltransferase)

The same reaction in each source database:
- ModelSEED rxn48111: Oxalyl-CoA + L-2,3-Diaminopropionate = CoA + H+
